A KEGG ortholog group

Functional classification:
  KEGG Orthology (KO) > Brite Hierarchies > Protein families: metabolism > Protein kinases
  Enzymes > 2. Transferases > 2.7  Transferring phosphorus-containing groups > 2.7.11  Protein-serine/threonine kinases > 2.7.11.22  cyclin-dependent kinase
  Protein kinases > Serine/threonine kinases: CMGC group > CDK family

The ortholog described above: cyclin-dependent kinase 15
KEGG ortholog K15594
Symbol: CDK15, PFTK2
EC: 2.7.11.22

Genes in model organisms:
  Homo sapiens (human): CDK15
  Mus musculus (house mouse): Cdk15
  Rattus norvegicus (rat): Cdk15
  Danio rerio (zebrafish): cdk15

Cross-references:
  GO: 0004693

References:
  Hadano S et al. A gene encoding a putative GTPase regulator is mutated in familial amyotrophic lateral sclerosis 2. Nat Genet 29:166-73 (2001) PMID:11586298
  Park MH et al. ALS2CR7 (CDK15) attenuates TRAIL induced apoptosis by inducing phosphorylation of survivin Thr34. Biochem Biophys Res Commun 450:129-34 (2014) PMID:24866247
